Curated chemical-gene interactions, Comparative Toxicogenomics Database
Organism: Oryctolagus cuniculus

Effects on cell and tissue processes:
- the compound results in decreased regulation of blood pressure, in Arteries (PMID 4396129)
- the compound results in increased regulation of blood pressure, in Arteries (PMID 4396129)
- Phenoxybenzamine affects the reaction [the compound results in increased regulation of blood pressure], in Arteries (PMID 4396129)
- the compound results in decreased regulation of heart rate, in Heart (PMID 4396129)
- the compound results in increased regulation of heart rate, in Heart (PMID 4396129)
- the compound results in increased vasoconstriction, in Blood Vessels (PMID 4396129)

Compound: Cnidarian Venoms (MeSH D003064)
